RHEA:24919: L-homoserine = 2-aminobut-2-enoate + H2O

Left side:
- L-homoserine [L-homoserine zwitterion]: CHEBI:57476; formula C4H9NO3, charge 0; SMILES [NH3+][C@@H](CCO)C(=O)[O-]
Right side:
- 2-aminobut-2-enoate [2-aminobut-2-enoic acid zwitterion]: CHEBI:48306; formula C4H7NO2, charge 0; SMILES CC=C([NH3+])C(=O)[O-]
- H2O [water]: CHEBI:15377; formula H2O, charge 0; SMILES O
Reaction SMILES (left to right): [NH3+][C@@H](CCO)C(=O)[O-]>>[H]C(C)=C([NH3+])C(=O)[O-].[H]O[H]
Status: approved, chemically balanced.
Cross-references: MetaCyc RXN-14049
Comment: RHEA:24919 part of RHEA:24923

Literature: PMID:14209951, PMID:13641250, PMID:13641251
